Increased, Chromosome misseggregation leads to Reduced, Reproductive Success
Key event relationship 700, AOP-Wiki
Upstream event: Increased, Chromosome misseggregation
Downstream event: Reduced, Reproductive Success

Part of:
- Cyclooxygenase inhibition leading to reproductive dysfunction via interference with spindle assembly checkpoint (AOP 103)